Possible Homo sapiens genes, matched automatically to the figure's text: DIABLO, FADD, BAX, BAK1, TNFSF10, TNF

Caption: Apoptosis pathways in mammalian cells. Apoptosis activation by the extrinsic pathway involves the binding of extracellular death ligands (such as TNF ligand/TRAIL) to death receptors, provoking the recruitment of adaptor proteins, such as the Fas-associated death domain protein (FADD) and recruiting caspase-8. Active caspase-8 then activates effector caspase-3 and/or -7. In some situations, extrinsic death signals can crosstalk with the intrinsic pathway through caspase-8-mediated proteolysis of BID (BH3-interacting domain death agonist). Truncated BID (tBID) can promote mitochondrial cytochrome c release and assembly of the apoptosome. In the intrinsic pathway, stresses such as radiation or chemotherapeutic agents target mitochondria and induce efflux of intermembrane space proteins, such as cytochrome c and Smac/DIABLO, into the cytosol, by the formation of BAK–BAX oligomers on mitochondrial outer membranes. On release from mitochondria, cytochrome c can join the apoptosome assembly. Active caspase-9 then propagates a cascade of further caspase activation events. The inhibitors of apoptosis proteins (IAPs) is an important class of intrinsic cellular apoptosis inhibitors that function as potent endogenous apoptosis inhibitors by directly binding to and effectively inhibiting both initiator caspase-9 and effector caspases -3/-7. Smac can neutralize IAP inhibition of caspases thus functions as an endogenous IAP-antagonist. Functional blockade of IAPs by Smac results in facilitating caspase activation and apoptosis.
Paper: Overcoming cancer therapy resistance by targeting inhibitors of apoptosis proteins and nuclear factor-kappa B. Yao Dai, et al. Am J Transl Res. 2009;1(1):1-15. PMC2776288, Figure 1
Pathway figure: Apoptosis pathways in mammalian cells
